Molecular mechanisms involved in macrophage inflammatory protein-2 secretion of macrophages
Macrophage inflammatory protein-2 as mediator of inflammation in acute liver injury. Chao-Chao Qin, et al. World J Gastroenterol. 2017 May 7;23(17):3043-3052. PMC5423041, Figure 1

Molecular mechanisms involved in macrophage inflammatory protein-2 secretion of macrophages. The Figure illustrates several reciprocal molecular pathways for the secretion of MIP-2. These include: LPS-mediated induction of MIP-2, IL-6, IL-1β, TNF-α through the NF-κB/MAPK signaling pathway; IL-6-mediated induction of MIP-2 through the NF-κB/MAPK signaling pathway; TNF-α-mediated induction of MIP-2 through the NF-κB/MAPK, caspase-3 signaling pathway; FasL-mediated induction of MIP-2 through the caspase-3 signaling pathway; Ca2+- and ATP-mediated induction of MIP-2 through the PI3K signaling pathway; IL-1β-mediated induction of MIP-2 through the NF-κB/MAPK signaling pathway; IFN-γ and IL-10-mediated inhibition of MIP-2, IL-6, IL-1β and TNF-α through the JAK/STAT3 signaling pathway; SOCS3-mediated inhibition of JAK/STAT3. MIP-2: Macrophage inflammatory protein-2; TNF-α: Tumor necrosis factor-α; IFN-γ: Interferon-γ; IL: Interleukin; LPS: Lipopolysaccharide.

Possible Homo sapiens genes, matched automatically to the figure's text: TLR4, STAT3, SOCS3
